Enhanced thrombopoiesis in sepsis
Megakaryocyte in sepsis: the trinity of coagulation, inflammation and immunity. Tianzhen Hua, et al. Crit Care. 2024;28(NA). PMC11689543, F3

Enhanced thrombopoiesis in sepsis. LPS activates TLR family and promotes platelets production in the presence of TPO through PI3K/NF-κB pathway. Various cytokines induce the rapid production of platelets in acute inflammatory response. Emperipolesis is an intercellular mechanism accounting for enhanced thrombopoiesis during inflammation

Possible Homo sapiens genes, matched automatically to the figure's text: TPO, TLR2, STAT3, ANGPTL4
